T-helper 17 cell lineage commitment by IL6 cluster (Human)
Organism: Homo sapiens
Type: Gene Ontology causal activity model

Activities in causal order:
1. cytokine activity, enabled by IL6 [PMID 12829785]
   input: IL6R [GO_REF:0000024]
   occurs in: extracellular region [PMID 11080265]
   part of: interleukin-6-mediated signaling pathway (part of T-helper 17 cell lineage commitment) [GO_REF:0000024]
   directly positively regulates (+) step 2 (IL6R interleukin-6 receptor activity) [PMID 12829785]

2. interleukin-6 receptor activity, enabled by IL6R [PMID 12829785]
   input: IL6ST [GO_REF:0000024]
   occurs in: plasma membrane (part of dendritic cell) [PMID 12829785]
   part of: interleukin-6-mediated signaling pathway (part of T-helper 17 cell lineage commitment) [GO_REF:0000024]
   directly positively regulates (+) step 3 (IL6ST coreceptor activity) [PMID 19915009]

3. coreceptor activity, enabled by IL6ST [PMID 19915009]
   input: JAK1 [PMID 8272873]
   occurs in: plasma membrane (part of CD4-positive helper T cell) [PMID 19915009]
   part of: interleukin-6-mediated signaling pathway (part of T-helper 17 cell lineage commitment) [GO_REF:0000024]
   directly positively regulates (+) step 4 (JAK1 protein tyrosine kinase activity) [PMID 19915009]

4. protein tyrosine kinase activity, enabled by JAK1 [PMID 8272873]
   input: STAT3 [PMID 8272873]
   occurs in: cytoplasmic side of plasma membrane (part of CD4-positive helper T cell) [PMID 8272873]
   part of: cell surface receptor signaling pathway via JAK-STAT (part of T-helper 17 cell lineage commitment) [PMID 8272873]
   directly positively regulates (+) step 5 (STAT3 DNA-binding transcription factor activity) [PMID 19915009]

5. DNA-binding transcription factor activity, enabled by STAT3 [PMID 17344214]
   input: SOCS3 [GO_REF:0000024]
   occurs in: nucleus (part of CD4-positive helper T cell) [PMID 31899195]
   part of: cell surface receptor signaling pathway via JAK-STAT (part of T-helper 17 cell lineage commitment) [PMID 8272873]
   indirectly positively regulates (+) step 6 (SOCS3 protein kinase inhibitor activity) [PMID 10359822]

6. protein kinase inhibitor activity, enabled by SOCS3 [PMID 9727029]
   input: JAK1 [GO_REF:0000024]
   occurs in: cytosol (part of CD4-positive helper T cell)
   part of: cell surface receptor signaling pathway via JAK-STAT (part of T-helper 17 cell lineage commitment) [GO_REF:0000024]
   directly negatively regulates (-) step 4 (JAK1 protein tyrosine kinase activity) [PMID 12754505]

Gene products: IL6, IL6R, IL6ST, JAK1, SOCS3, STAT3